An enzyme class
Reactions measured:
- Ag+ + ATP + H2O <-> Ag+ + ADP + Phosphate

EC 7.2.2.15, Ag+-exporting ATPase (SABIO-RK enzyme)
Other names: ATP phosphohydrolase (Ag+-exporting)
Class: Translocases > Catalysing the translocation of inorganic cations > Linked to the hydrolysis of a nucleoside triphosphate